Thioguanine (cpd04809) in ModelSEED biochemistry

formula C5H5N5S, charge 0, mass 167.0; SMILES Nc1nc(=S)c2[nH]cnc2[nH]1; InChIKey WYWHKKSPHMUBEB-UHFFFAOYSA-N

Synonyms: 2-Amino 6MP; 2-Amino-1,7-dihydro-6H-purine-6-thione; 2-Amino-6-mercaptopurine; 2-Amino-6-merkaptopurin; 2-Amino-6-purinethiol; 2-Aminopurin-6-thiol; 2-Aminopurine-6(1H)-thione; 2-Aminopurine-6-thiol

KEGG C07648; MetaCyc CPD-5721; ChEBI 9555; BiGG tgua

Formed in:
- Thioguanine [outside] <=> Thioguanine [inside] (rxn34449)
Consumed in:
- PRPP + Thioguanine <=> PPi + 6-Thioguanosine monophosphate (rxn11773, EC 2.4.2.8)
- S-Adenosyl-L-methionine + Thioguanine <=> S-Adenosyl-homocysteine + thioguanine S-methylether (rxn54125)